# GDP-6-deoxy-D-manno-heptose
KEGG compound C17281

## Properties
Formula: C17H27N5O16P2
Exact mass: 619.0928
Mol weight: 619.37

## Pathways
Biosynthesis of nucleotide sugars (map01250)

## Classification
Nucleotide sugars [br08020.html] > Monosaccharides vs nucleotides

## Cross-references
PubChem: 497619659
